2,7-dioxo-2,7-dihydro-3H-naphtho(1,2,3-de)quinoline-1-carboxylate
Mus musculus, Comparative Toxicogenomics Database, MeSH C000592751

Interactions in context:
- 2,7-dioxo-2,7-dihydro-3H-naphtho(1,2,3-de)quinoline-1-carboxylate inhibits the reaction [[lipopolysaccharide, Escherichia coli O111 B4 co-treated with TNF protein] results in increased expression of IL23A mRNA] (PMID 30240693)
- 2,7-dioxo-2,7-dihydro-3H-naphtho(1,2,3-de)quinoline-1-carboxylate inhibits the reaction [[lipopolysaccharide, Escherichia coli O111 B4 co-treated with TNF protein] results in increased secretion of IL23A protein] (PMID 30240693)
- 2,7-dioxo-2,7-dihydro-3H-naphtho(1,2,3-de)quinoline-1-carboxylate inhibits the reaction [[lipopolysaccharide, Escherichia coli O111 B4 co-treated with TNF protein] results in increased expression of IL6 mRNA] (PMID 30240693)
- 2,7-dioxo-2,7-dihydro-3H-naphtho(1,2,3-de)quinoline-1-carboxylate inhibits the reaction [[lipopolysaccharide, Escherichia coli O111 B4 co-treated with TNF protein] results in increased secretion of IL6 protein] (PMID 30240693)
- 2,7-dioxo-2,7-dihydro-3H-naphtho(1,2,3-de)quinoline-1-carboxylate inhibits the reaction [[lipopolysaccharide, Escherichia coli O111 B4 co-treated with TNF protein] results in increased phosphorylation of MAP3K5 protein] (PMID 30240693)
- 2,7-dioxo-2,7-dihydro-3H-naphtho(1,2,3-de)quinoline-1-carboxylate inhibits the reaction [[lipopolysaccharide, Escherichia coli O111 B4 co-treated with TNF protein] results in increased expression of TLR4 mRNA] (PMID 30240693)
- 2,7-dioxo-2,7-dihydro-3H-naphtho(1,2,3-de)quinoline-1-carboxylate inhibits the reaction [[lipopolysaccharide, Escherichia coli O111 B4 co-treated with TNF protein] results in increased secretion of TLR4 protein] (PMID 30240693)
- 2,7-dioxo-2,7-dihydro-3H-naphtho(1,2,3-de)quinoline-1-carboxylate inhibits the reaction [[lipopolysaccharide, Escherichia coli O111 B4 co-treated with TNF protein] results in increased expression of TRAF2 mRNA] (PMID 30240693)
- 2,7-dioxo-2,7-dihydro-3H-naphtho(1,2,3-de)quinoline-1-carboxylate inhibits the reaction [[lipopolysaccharide, Escherichia coli O111 B4 co-treated with TNF protein] results in increased secretion of TRAF2 protein] (PMID 30240693)
